Relations of Homo sapiens (R)-lactate in Recon X, through Pathway Commons
These relations were computed from reaction records, so a cited paper may support only one of the underlying steps.

(R)-lactate is produced from (R)-S-lactoylglutathionate(1-) [PMID 8550579, 10508780, 15117945]; (R)-lactaldehyde [PMID 2296157, 6487654, 15987839]; pyruvate [PMID 11955284, 12127981].
(R)-lactate is used to produce pyruvate [PMID 11955284, 12127981].